Organism: Mus musculus
Source: miRTarBase
Content: experimentally tested microRNA to target interactions; genes are those of the organism named

Weak evidence from HITS-CLIP, PMID 19536157 (2):
- Hlcs (holocarboxylase synthetase (biotin- [propriony-Coenzyme A-carboxylase (ATP-hydrolysing)] ligase))
- Klra2 (killer cell lectin-like receptor, subfamily A, member 2)

Weak evidence from HITS-CLIP, PMID 21258322 (15):
Dusp18, Lin28b, Serpina1a, Zfhx3, Iws1, Rad51d, Dph6, Cntn2, Sfxn4, Slc35d2, Grm1, Ppm1f, 0610030E20Rik, Lix1, Bach2

Weak evidence from HITS-CLIP, PMID 23142080 (77):
Akna, Anapc11, Ankrd16, Aptx, Arid2, Asprv1, Cd28, Cd8a, Celf2, Cemip, Cetn3, Cpd, Cttnbp2nl, Cxcl3, Dcun1d1, Dek, Dglucy, Dstyk, Dusp11, Eda2r, Elovl5, Epb41l4a, Epha7, Fign, Fosl2,
Foxn3, Frem2, Galnt10, Galnt4, Gm14326, Gm5460, Gna14, Gprasp3, Grm2, Kcnv1, Krit1, Krtap10-31, Lrig1, Lrrc4c, Magt1, Nmnat3, Npas3, Nr1d2, Nxph1, Opa3, Peg10, Pgp, Phf3, Phox2b, Plxna4,
Ppm1k, Rab6a, Rc3h1, Scaf11, Scn3a, Sec24a, Sema4d, Serinc1, Sgk3, Slc5a3, Snx27, St6gal1, Sumf1, Sv2b, Tbc1d2b, Tmem41b, Tmlhe, Tmtc3, Top2a, Trim25, Tsn, Tspan13, Yae1d1, Zfp709, Zfp931,
Zpbp, Zswim6

Weak evidence from HITS-CLIP, PMID 23597149 (1):
- Astn2 (astrotactin 2)

Weak evidence from HITS-CLIP, PMID 25083871 (6):
- Syp (synaptophysin)
- Srrm4 (serine/arginine repetitive matrix 4)
- Pappa (pregnancy-associated plasma protein A)
- Itih5 (inter-alpha-trypsin inhibitor, heavy chain 5)
- Rasa2 (RAS p21 protein activator 2)
- Pm20d2 (peptidase M20 domain containing 2)

microRNA: mmu-miR-743b-3p
